# PreQ1 regulon

Organism: Clostridium cellulolyticum H10
Source: RegPrecise 3
Regulator type: RNA regulatory element
Size: 1 genes in 1 operons
Method: comparative genomics reconstruction; positions are relative to the first gene's start codon

Regulated operons:
Operon queT
  Element: AAAAGACAGTTCGTG... at -124 (score 20.8)
  queT (Ccel_1404): Substrate-specific component QueT (COG4708) of predicted queuosine-regulated ECF transporter

Biological process: Queuosine biosynthesis
Effector: Pre-queuosine1
Regulator family: RF00522
Regulog: PreQ1 - Clostridiaceae
